Pathway figure: Outline of major DNA DSB repair pathway and its relationship with host anti-tumor immune response
Paper: Predictive and Prognostic Value of DNA Damage Response Associated Kinases in Solid Tumors. Mariam Gachechiladze, et al. Front Oncol. 2020;10:581217. PMC7670868, F1
Automatic matches of the figure's words to Homo sapiens gene names (unchecked): IRF1, ATM, ATR, CHKA, CDK2, CDK1

Caption: Outline of major DNA DSB repair pathway and its relationship with host anti-tumor immune response. Studies have shown that DNA damage response and repair (DDR/R) have a double effect on host immunity, either immune activating or immunosuppressive. DNA repair and especially HRR deficiency causes one hand the increased load of mutations and hence neo-antigens, which activate adaptive immune system and on the other hand the release of cytoplasmic DNA which activates innate immune system. Major DDR kinase ATM is also shown to be directly implicated in the upregulation of NKG2D ligand which mediates NK cell dependent killing of tumor cells. ATM/ATR/CHK1 axis also upregulates PD-L1 expression after DNA damage, via JAK/STAT/IRF1 pathway.
